Pathway figure: Molecular mechanisms behind HIF regulation and responses in cells
Paper: Broad targeting of angiogenesis for cancer prevention and therapy. Zongwei Wang, et al. Semin Cancer Biol. 2015 Dec;35(Suppl):S224-S243. PMC4737670, Fig. 1

Caption: Molecular mechanisms behind HIF regulation and responses in cells. The cellular oxygen sensing response is tightly regulated by a family of prolyl hydroxylases (PHD) which under normal oxygen conditions (normoxia; blue arrows) are responsible for hydroxylating proline residues on hypoxia inducible factor (HIF) alpha subunits. These hydroxylated residues are recognized by a pVHL-E3 ubiquitin ligase complex, whereby HIFalpha subunits are marked for polyubiquitination and subsequent proteosomal degradation. When oxygen levels are low (hypoxia; red arrow) PHDs cannot hydroxylate HIFalphas thereby allowing them to escape pVHL-mediated degradation. HIFalpha subunits accumulate and bind to their heterodimeric partner, HIFbeta, translocate into the nucleus and activate a cascade of hypoxic signaling first by the transcription of various target genes including microRNAs that are important for tumor promoting pathways. Alternatively, c-Src is also capable of activating HIFs by indirectly inhibiting PHD activity via the NADPH oxidase/Rac pathway. mTOR can also promote stabilization and HIF transcriptional activity. Critical points for therapeutic intervention include the use of c-Src and mTOR inhibitors to prevent HIFalpha accumulation and activation.
